Relations of Homo sapiens VPS45 in Comparative Toxicogenomics Database, through Pathway Commons
Gene-to-gene relations here were derived automatically, often by joining two papers through a shared chemical. They need not mean that one gene acts on the other.

VPS45 is affected by 2,2',4,4'-Tetrabromodiphenyl ether [PMID 31675489]; 2,4-dibromophenyl 2,4,6-tribromophenyl ether [PMID 31675489]; 2-methylcholine [PMID 21179406]; CGP 52608 [PMID 28238834]; Lactic Acid [PMID 30851411]; aflatoxin B1 [PMID 27153756]; benzo[e]pyrene [PMID 30157460]; bisphenol A [PMID 31601247]; cobalt dichloride [PMID 19376846]; coumestrol [PMID 19167446]; cyclosporin A [PMID 20106945]; dicrotophos [PMID 28302478]; doxorubicin [PMID 29803840]; ethyl methanesulfonate [PMID 23649840]; ivermectin [PMID 32959892]; lead(0) [PMID 19921347]; leflunomide [PMID 28988120]; methapyrilene [PMID 30157460]; methyl methanesulfonate [PMID 23649840]; methylmercury chloride [PMID 28001369]; nickel atom [PMID 23195993]; paracetamol [PMID 22230336]; sunitinib [PMID 31533062]; tetrahydropalmatine [PMID 20109541]; valproic acid [PMID 29154799].
VPS45 is in a complex with RORA.